Curated chemical-gene interactions, Comparative Toxicogenomics Database
Organism: Equus caballus

Interactions in context:
- the compound inhibits the reaction [[MB protein modified form co-treated with Arachidonic Acid] results in increased metabolism of Oxygen] (PMID 2498331)
- the compound inhibits the reaction [MB protein modified form results in increased oxidation of Arachidonic Acid] (PMID 2498331)

Compound: Nonidet P-40 (MeSH C010615)
